Relations of Homo sapiens ENTPD5 in Comparative Toxicogenomics Database, through Pathway Commons

ENTPD5 is affected by N(alpha)-methyl-L-tryptophan [PMID 31054353]; Resveratrol [PMID 23557933]; Vitamin E [PMID 19244175]; aflatoxin B1 [PMID 20106945]; benzo[a]pyrene [PMID 32234424]; bisphenol A [PMID 25181051, 29275510, 32145629]; butanal [PMID 26079696]; carbamazepine [PMID 24752500]; cisplatin [PMID 27392435]; copper(II) sulfate [PMID 19549813]; cyclosporin A [PMID 19770486, 20106945, 25562108]; diclofenac [PMID 24752500]; doxorubicin [PMID 29803840]; hydrogen peroxide [PMID 18951874]; methylmercury chloride [PMID 28001369]; paracetamol [PMID 21420995]; pentanal [PMID 26079696]; potassium chromate [PMID 22714537]; quercetin [PMID 21632981]; sodium arsenite [PMID 25879800, 37682722]; sunitinib [PMID 31533062]; theophylline [PMID 18951874]; urethane [PMID 28818685]; valproic acid [PMID 28001369, 29154799].